1,3-benzothiazol-2-yl(2-((2-(3-pyridinyl)ethyl)amino)-4-pyrimidinyl)acetonitrile
Rattus norvegicus, Comparative Toxicogenomics Database, MeSH C489138

Interactions in context:
- 1,3-benzothiazol-2-yl(2-((2-(3-pyridinyl)ethyl)amino)-4-pyrimidinyl)acetonitrile promotes the reaction [shikonin inhibits the reaction [Glutamic Acid results in decreased expression of BCL2 protein]] (PMID 35028790)

Effects on cell and tissue processes:
- 1,3-benzothiazol-2-yl(2-((2-(3-pyridinyl)ethyl)amino)-4-pyrimidinyl)acetonitrile results in increased negative regulation of JNK cascade, in Cerebral Cortex, Neurons (PMID 35028790)
